Relations of Homo sapiens DDIT4 in Comparative Toxicogenomics Database, through Pathway Commons
Pathway Commons computed the links between genes from records about chemicals. Many just mean that two genes share a chemical or a treatment in the cited papers.

DDIT4 changes the state of MTOR [PMID 31059759]; RPS6KB1 [PMID 21601561]; TSC2 [PMID 12438239, 16636147, 31059759].
DDIT4 controls expression of AR [PMID 16928829]; ATG5 [PMID 37976928]; BECN1 [PMID 31059759, 37976928]; MAP1LC3B [PMID 37976928]; PKM [PMID 21601561]; SQSTM1 [PMID 37976928].
DDIT4 has its expression controlled by ATF4 [PMID 21601561, 37976928]; DDIT4-AS1 [PMID 33656867]; EZR [PMID 27137931]; GPER1 [PMID 19153601]; GPX1 [PMID 16008523]; HIF1A [PMID 17307335]; MAPK8 [PMID 30885713]; NAT10 [PMID 35877022]; NOG [PMID 27188386]; PPARD [PMID 16197558]; SOD1 [PMID 16008523]; SP1 [PMID 17307335]; TNF.
DDIT4 has its state changed by AQP7 [PMID 11972053, 16008523]; AQP9 [PMID 11972053, 16008523, 19341753]; AS3MT [PMID 16008523, 28537708]; CTSL [PMID 16008523, 23968587]; GSTO1 [PMID 16008523, 16930657]; PNP [PMID 12928150, 16008523, 19248796]; SLCO1B1 [PMID 16008523, 16479312].
DDIT4 is affected by (S)-colchicine [PMID 24211769]; 14-Deoxy-11,12-didehydroandrographolide [PMID 22101062]; 17alpha-ethynylestradiol [PMID 15878629]; 17beta-estradiol [PMID 14699072, 15289156, 17088408, 19153601, 23019147, 31614463 and 3 more]; 2,2',4,4'-Tetrabromodiphenyl ether [PMID 19095052]; 2,3,7,8-tetrachlorodibenzodioxine [PMID 18691609, 19770486, 20106945, 21632981, 22903824, 26290441 and 4 more]; 2-methylcholine [PMID 21179406]; 4,4'-sulfonyldiphenol [PMID 25912373]; 4-hydroxyphenyl retinamide [PMID 15958647, 28973697]; 5-fluorouracil [PMID 16510598, 16557594, 17039268]; AM-251 [PMID 16500647]; Arsenic [PMID 35994080]; Arsenic Trioxide [PMID 11714746, 22521957]; Bisphenol B [PMID 32387340]; CH-223191 [PMID 29704546]; Copper [PMID 12633744, 20971185, 30911355]; Dasatinib [PMID 20579391]; Delta(9)-tetrahydrocannabinol [PMID 21542829, 26504004, 29408467, 29691375, 32103029]; FREE Fe [PMID 12633744]; GW 501516 [PMID 16197558]; Glyphosate [PMID 25636363, 31295307, 35897073]; Indeno[1,2,3-cd]pyrene [PMID 32251684]; Iron [PMID 12633744]; LY294002 [PMID 17307335]; N-acetyl-L-cysteine [PMID 21266191].
DDIT4 is affected by N-methyl-4-phenylpyridinium [PMID 24810058, 25234470]; NADP [PMID 17961220]; Nicotine [PMID 17456735, 23825647]; Polystyrenes [PMID 25102311]; Resveratrol [PMID 16614140, 17049495, 18420994, 19167446, 23437203]; S-(1,2-dichlorovinyl)-L-cysteine [PMID 33725128, 35811015]; S-butyl-DL-homocysteine (S,R)-sulfoximine [PMID 11261509]; S-nitrosoglutathione [PMID 14766015]; Salinomycin [PMID 22215106]; Silver [PMID 26014281, 28959546]; T-2 toxin [PMID 34581912]; U0126 [PMID 17088408]; Yessotoxin [PMID 30679557]; Zinc deficiency [PMID 18356318]; adenine [PMID 24211769]; afimoxifene [PMID 19153601]; aflatoxin B1 [PMID 19770486, 20106945, 21632981, 22100608, 27153756]; all-trans-retinoic acid [PMID 16054129, 16757381, 17097063, 17379067, 20488242, 21934132]; alpha phellandrene [PMID 25075043]; amiodarone [PMID 19774075]; antimycin A [PMID 33512557]; arachidonic acid [PMID 16704987]; arecoline [PMID 17682004]; aristolochic acid A [PMID 33212167]; arsenite(3-) [PMID 16008523].
DDIT4 is affected by atrazine [PMID 22378314, 25929836]; azaspiracid [PMID 21853993, 28939011]; benzene-1,2,4-triol [PMID 24530881]; benzo[a]pyrene [PMID 20106945, 20624995, 21632981]; benzo[a]pyrene diol epoxide I [PMID 19150397, 20382639]; beta-naphthoflavone [PMID 32858204]; bexarotene [PMID 17178900]; bis(2-ethylhexyl) phthalate [PMID 31163220]; bisphenol A [PMID 25181051, 25270620, 29275510, 29718440, 30816183, 32145629 and 4 more]; bleomycin A5 [PMID 21040473]; butyric acid [PMID 34581912]; cadmium dichloride [PMID 25596134]; camptothecin [PMID 11261509, 30885713]; cannabidiol [PMID 21542829, 26504004, 30096889, 30742662, 33244087]; celastrol [PMID 17010675]; chelator [PMID 30911355]; chloroacetaldehyde [PMID 25596134]; chloropicrin [PMID 26352163]; cidofovir anhydrous [PMID 25596134]; cinnamaldehyde [PMID 17178418]; cisplatin [PMID 21151649, 21274007, 21532991, 24211769, 25270620, 25596134 and 1 more]; clodronic acid [PMID 25596134]; cobalt dichloride [PMID 17307335, 19376846, 22689575, 24356939, 24386269]; copper(II) sulfate [PMID 16283523, 19549813, 22172574, 26241054]; cordycepin [PMID 19051361].
DDIT4 is affected by coumestrol [PMID 19167446]; crocidolite asbestos [PMID 25757056]; cyclosporin A [PMID 19770486, 20106945, 21632981, 25562108, 25596134, 27989131]; deoxynivalenol [PMID 31863870]; dexamethasone [PMID 25047013]; diethyl maleate [PMID 33545341]; diisononyl phthalate [PMID 37976928]; dinophysistoxin 1 [PMID 21853993]; dioxygen [PMID 17307335, 19587783, 23880069, 24236059, 25596134, 26516004]; disodium selenite; dorsomorphin [PMID 27188386]; doxorubicin [PMID 17108358]; endosulfan [PMID 30090376]; ethanol [PMID 23378141, 29432896]; fenofibrate [PMID 25596134]; folic acid [PMID 23378141]; formaldehyde [PMID 20655997]; gedunin [PMID 17010675]; gemcitabine [PMID 17039268]; genistein [PMID 17088408]; glycitein [PMID 17088408]; helenalin [PMID 23123298]; homocysteic acid [PMID 11261509]; hydrogen peroxide [PMID 16008523, 20044591, 23410634, 34581912]; hydroquinone [PMID 23416264].
DDIT4 is affected by ifosfamide [PMID 25596134]; indole-3-methanol [PMID 16082211]; iron dichloride [PMID 35984750]; isobutanol [PMID 29432896]; leflunomide [PMID 28988120]; lipopolysaccharide [PMID 35811015]; menadione [PMID 23410634]; metformin [PMID 32589349]; methotrexate [PMID 17379860]; methylmercury chloride [PMID 23179753, 27188386]; methylparaben [PMID 31745603]; mifepristone [PMID 17584828]; mithramycin [PMID 15690306, 15946989, 16291751, 17307335]; mono(2-ethylhexyl) phthalate [PMID 36695872]; motexafin gadolinium [PMID 16357179]; naphthoquinone [PMID 23811387]; nickel atom [PMID 19403854]; nickel dichloride [PMID 17312168]; nickel sulfate [PMID 18651567]; niclosamide [PMID 36318118]; ochratoxin A [PMID 24356939]; orlistat [PMID 18796435]; paracetamol [PMID 17093179, 21420995, 29067470, 30723492]; paraquat [PMID 21463325, 23613995]; perfluorononanoic acid [PMID 32588087].
DDIT4 is affected by phenobarbital [PMID 19159669]; phorbol 13-acetate 12-myristate [PMID 10669635, 15978937]; picene [PMID 32251684]; pinostrobin [PMID 37777166]; pioglitazone [PMID 32589349]; poly(ethylene glycol) [PMID 24888373]; progesterone [PMID 18037150, 21795739]; prothioconazole [PMID 35048155]; quercetin [PMID 18980244, 19729006, 21632981]; quinolin-8-ol [PMID 21632981]; raloxifene hydrochloride [PMID 14699072]; rigosertib [PMID 22351695]; silicon dioxide [PMID 23806026]; sodium dichromate [PMID 10411148]; sorafenib [PMID 21601561]; sunitinib [PMID 31533062]; tamoxifen [PMID 14699072, 17555576, 20937368]; tebufenpyrad [PMID 33512557]; temozolomide [PMID 31758290]; terameprocol [PMID 16544145]; tert-butyl hydroperoxide [PMID 23410634]; tetrathiomolybdate(2-) [PMID 22172574]; thalidomide [PMID 10533722]; thifluzamide [PMID 33512557]; torkinib [PMID 30679557].
DDIT4 is affected by triacsin C [PMID 16704987]; tributylstannane [PMID 24356939]; trichostatin A [PMID 16757381, 24935251, 26272509, 27188386]; tris(2-butoxyethyl) phosphate [PMID 29024780]; troglitazone [PMID 20846491, 21515302]; tunicamycin [PMID 22378314, 29453283, 33545341]; urethane [PMID 28818685]; valproic acid [PMID 23179753, 24383497, 25979313, 26272509, 27188386, 29154799]; vanillin [PMID 17178418]; withaferin A [PMID 21266191]; zinc acetate [PMID 16357179]; zinc dichloride [PMID 9330853]; zinc sulfate [PMID 26241054]; zoledronic acid [PMID 25596134].
DDIT4 is in a complex with CEBPB; ELK1; HIF1A.